Organism: Rattus norvegicus
Source: CORUM 5.0

Subunits:
1. Hmga1
2. Nfkb1

Complex: Hmga1-Nfkb1 complex